Text mining of the figure suggests these Homo sapiens genes: TGFB1, TGFB2, TGFB3, NRROS, FAM3C, APOE, C1QB, C1QA, ASS1, C3

Caption: A. TGF-β is a secreted signal that binds to TGFBRI and TGFBRII complexes on the cell surface of neurons and microglia. TGF-β levels are elevated in the brain and CSF of AD, PD, and FTD patients. In mouse models of AD, PD, and FTD, TGF-β is neuroprotective and decreases amyloid plaques in AD models, acting in part through interleukin-like epithelial-mesenchymal transition inducer (ILEI) in neurons to reduce Aβ production. TGF-β is also necessary for normal microglia maturation and for maintaining their unique brain profile. by Microglia in TGF-β receptor knockout mice or mice lacking the TGF-β associated milieu molecule LRRC33 exhibit increased lysosomal content, decreased ramification, and altered transcriptional profile. Altered TGF-β levels could modulate microglial state and function in neurodegenerative disease.B. The complement pathway is upregulated in AD, PD, and FTD patients. In AD and FTD mouse models, heterotrimeric C1q molecules (made up of C1qa, C1qb, C1qc) bind to vulnerable synapses, leading to opsonization by C3 and phagocytosis of the structure by microglia which express the C3 receptor (CR3/CD11b). This process could contribute to synapse loss found in early stages of neurodegenerative disease. Blocking complement activation limits neuroimmune alterations and ameliorates neurocognitive deficits in mouse models of AD and FTD. C1q molecules (produced by microglia) also bind to amyloid plaques to trigger Aβ phagocytosis. ApoE can limit complement pathway activation by binding to C1q, and an association found in AD plaques and is reduced in the presence of the APOE-ε4 risk allele.
Paper: Immune Signaling in Neurodegeneration. Timothy R. Hammond, et al. Immunity. ;50(4):955-974. PMC6822103, F3
Pathway figure: Immune Signaling in Neurodegeneration
